Left side:
- 1-hydroxy-6-methoxyphenazine N(10)-oxide [1-hydroxy-6-methoxyphenazine N10-oxide(1−)]: CHEBI:192368; formula C13H9N2O3, charge -1; SMILES COc1cccc2c1nc1cccc([O-])c1[n+]2[O-]
- S-adenosyl-L-methionine [S-adenosyl-L-methionine zwitterion]: CHEBI:59789; formula C15H23N6O5S, charge 1; SMILES C[S+](CC[C@H]([NH3+])C(=O)[O-])C[C@H]1O[C@@H](n2cnc3c(N)ncnc32)[C@H](O)[C@@H]1O
Right side:
- 1,6-dimethoxyphenazine N(5)-oxide [1,6-dimethoxyphenazine N5-oxide]: CHEBI:192369; formula C14H12N2O3, charge 0; SMILES COc1cccc2c1nc1cccc(OC)c1[n+]2[O-]
- S-adenosyl-L-homocysteine [S-adenosyl-L-homocysteine zwitterion]: CHEBI:57856; formula C14H20N6O5S, charge 0; SMILES Nc1ncnc2c1ncn2[C@@H]1O[C@H](CSCC[C@H]([NH3+])C(=O)[O-])[C@@H](O)[C@H]1O
Reaction SMILES (left to right): COC1=C2N=C3C=CC=C([O-])C3=[N+]([O-])C2=CC=C1.C[S+](CC[C@H]([NH3+])C(=O)[O-])C[C@H]1O[C@@H](N2C=NC3=C2N=CN=C3N)[C@H](O)[C@@H]1O>>COC1=CC=CC2=NC3=C(OC)C=CC=C3[N+]([O-])=C12.NC1=NC=NC2=C1N=CN2[C@@H]1O[C@H](CSCC[C@H]([NH3+])C(=O)[O-])[C@@H](O)[C@H]1O
Status: approved, chemically balanced.

Enzymes curated in Swiss-Prot (1 proteins, 1 organisms):
- Lysobacter antibioticus: phzM, Phenazine O-methyltransferase PhzM (A0A172J1V3; physiological direction left-to-right; experimental; PMID:29510028)

Literature: PMID:29510028

These participants make up RHEA:72635: 1-hydroxy-6-methoxyphenazine N(10)-oxide + S-adenosyl-L-methionine = 1,6-dimethoxyphenazine N(5)-oxide + S-adenosyl-L-homocysteine
